Selenocysteinyl-tRNA(Sec) biosynthesis in Methanothrix thermoacetophila (strain DSM 6194 / JCM 14653 / NBRC 101360 / PT) (Methanosaeta thermophila)

Class: Aminoacyl-tRNA biosynthesis

Sub-pathway: L-seryl-tRNA(Sec) from L-serine and tRNA(Sec)
Step 1 of 1: Type-2 serine--tRNA ligase, gene serS (Mthe_0123), UniProt A0B5E9, EC 6.1.1.11
  tRNA(Ser) + L-serine + ATP = L-seryl-tRNA(Ser) + AMP + diphosphate + H(+) [RHEA:12292]
  tRNA(Sec) + L-serine + ATP = L-seryl-tRNA(Sec) + AMP + diphosphate + H(+) [RHEA:42580]
  Cofactors: Zn(2+)
  Location: Cytoplasm
  Evidence for the pathway: by sequence model
